Organism: Homo sapiens
Source: miRTarBase
Content: experimentally tested microRNA to target interactions; genes are those of the organism named

Repressed targets with strong evidence (5):
- SYVN1 (synoviolin 1): Luciferase reporter assay, Western blotting, Microarray, Immunoprecipitaion (IP), Immunofluorescence, qRT-PCR (site UUCCUUACUAGUGUCUUUUGGCUUAAAUUUUGUCUUUUG); PMID 33530981
- BMP2 (bone morphogenetic protein 2): Luciferase reporter assay, Western blotting, qRT-PCR (site CCUCAUCAAGGGUUGGAAAUUUA); PMID 37118847
- LHCGR (luteinizing hormone/choriogonadotropin receptor): qRT-PCR, Luciferase reporter assay (site GAAAUUU); PMID 24747085
- HK2 (hexokinase 2): Luciferase reporter assay, Western blotting, qRT-PCR; PMID 32537015
- GSTP1 (glutathione S-transferase pi 1): Luciferase reporter assay, qRT-PCR, Western blot (site CTTTCTCCAGGACCAATAAAATTTC, CTTTCTCCAGGACCAAATTTTAAAC); PMID 22749944

Weak evidence from HITS-CLIP, PMID 19536157 (7):
CLPB DCC DYRK4 PDLIM5 SRSF12 TRDN WDR33

Weak evidence from HITS-CLIP, PMID 21572407 (1):
ZBTB7A

Weak evidence from HITS-CLIP, PMID 23313552 (6):
MCFD2, NEGR1, LMNB1, SNX4, ZNF451, MYO1B

Weak evidence from HITS-CLIP, PMID 23824327 (50):
- ABHD10 (abhydrolase domain containing 10, depalmitoylase)
- ASCL1 (achaete-scute family bHLH transcription factor 1)
- ATXN7L1 (ataxin 7 like 1)
- C1orf56 (chromosome 1 open reading frame 56)
- C4orf36 (chromosome 4 open reading frame 36)
- CACNG6 (calcium voltage-gated channel auxiliary subunit gamma 6)
- CADM2 (cell adhesion molecule 2)
- CCDC71L (coiled-coil domain containing 71 like)
- CEP68 (centrosomal protein 68)
- CREG2 (cellular repressor of E1A stimulated genes 2)
- FBH1 (F-box DNA helicase 1)
- FYB1 (FYN binding protein 1)
- GALC (galactosylceramidase)
- HDAC4 (histone deacetylase 4)
- HHIP (hedgehog interacting protein)
- HOXD12 (homeobox D12)
- HS3ST5 (heparan sulfate-glucosamine 3-sulfotransferase 5)
- IFNB1 (interferon beta 1)
- ITIH5 (inter-alpha-trypsin inhibitor heavy chain 5)
- KIF5A (kinesin family member 5A)
- MAP3K2 (mitogen-activated protein kinase kinase kinase 2)
- MRPS18C (mitochondrial ribosomal protein S18C)
- NDUFS1 (NADH:ubiquinone oxidoreductase core subunit S1)
- NEDD1 (NEDD1 gamma-tubulin ring complex targeting factor)
- NGDN (neuroguidin)
- NXPE1 (neurexophilin and PC-esterase domain family member 1)
- OTUD7B (OTU deubiquitinase 7B)
- PIP4P2 (phosphatidylinositol-4,5-bisphosphate 4-phosphatase 2)
- PRDM10 (PR/SET domain 10)
- PTPRB (protein tyrosine phosphatase receptor type B)
- PUS3 (pseudouridine synthase 3)
- QTMAN (queuosine-tRNA mannosyltransferase)
- RASAL2 (RAS protein activator like 2)
- RORB (RAR related orphan receptor B)
- SC5D (sterol-C5-desaturase)
- SNTG1 (syntrophin gamma 1)
- SPOP (speckle type BTB/POZ protein)
- SRPK2 (SRSF protein kinase 2)
- STC2 (stanniocalcin 2)
- TCF7L2 (transcription factor 7 like 2)
- TFDP2 (transcription factor Dp-2)
- TMEM107 (transmembrane protein 107)
- TNNC1 (troponin C1, slow skeletal and cardiac type)
- UBN2 (ubinuclein 2)
- VASP (vasodilator stimulated phosphoprotein)
- VN1R1 (vomeronasal 1 receptor 1)
- ZMAT4 (zinc finger matrin-type 4)
- ZNF486 (zinc finger protein 486)
- ZNF562 (zinc finger protein 562)
- ZNF582 (zinc finger protein 582)

Weak evidence from HITS-CLIP, PMID 24906430 (2):
- DYNC1LI1 (dynein cytoplasmic 1 light intermediate chain 1)
- REEP5 (receptor accessory protein 5)

Weak evidence from HITS-CLIP, PMID 27418678 (6):
- SETD5 (SET domain containing 5)
- SLC25A37 (solute carrier family 25 member 37)
- MCM8 (minichromosome maintenance 8 homologous recombination repair factor)
- EIF2AK2 (eukaryotic translation initiation factor 2 alpha kinase 2)
- TNC (tenascin C)
- MOSMO (modulator of smoothened)

Weak evidence from PAR-CLIP, HITS-CLIP, PMID 21572407 (1):
RC3H1

Weak evidence from PAR-CLIP, PMID 20371350 (21):
NACA, ZRANB1, MBNL1, ATP8B4, FMN1, NOM1, ATP2B1, LIMS1, FLVCR1, ZNF644, TFDP1, SIX1, ZNF207, EIF4A3, KRAS, NACA2, SF1, TASOR2, BACH1, CPEB3, DUSP3

Weak evidence from PAR-CLIP, PMID 21572407 (22):
- MOB1A (MOB kinase activator 1A)
- ZFP30 (ZFP30 zinc finger protein)
- HSPA13 (heat shock protein family A (Hsp70) member 13)
- TNFRSF21 (TNF receptor superfamily member 21)
- BTN3A3 (butyrophilin subfamily 3 member A3)
- PEG10 (paternally expressed 10)
- ZNF529 (zinc finger protein 529)
- UTP14C (UTP14C small subunit processome component)
- NAP1L1 (nucleosome assembly protein 1 like 1)
- BLTP3A (bridge-like lipid transfer protein family member 3A)
- SAR1A (secretion associated Ras related GTPase 1A)
- KLHDC10 (kelch domain containing 10)
- PRKACB (protein kinase cAMP-activated catalytic subunit beta)
- CNOT6L (CCR4-NOT transcription complex subunit 6 like)
- ZNF264 (zinc finger protein 264)
- FKBP1A (FKBP prolyl isomerase 1A)
- DCUN1D3 (defective in cullin neddylation 1 domain containing 3)
- ZCCHC9 (zinc finger CCHC-type containing 9)
- RNF6 (ring finger protein 6)
- TWF1 (twinfilin actin binding protein 1)
- CHIC1 (cysteine rich hydrophobic domain 1)
- ZNF598 (zinc finger protein 598, E3 ubiquitin ligase)

Weak evidence from PAR-CLIP, PMID 22012620 (19):
- AFF4 (ALF transcription elongation factor 4)
- ATP6V0E2 (ATPase H+ transporting V0 subunit e2)
- BTG1 (BTG anti-proliferation factor 1)
- C3orf52 (chromosome 3 open reading frame 52)
- ENPP6 (ectonucleotide pyrophosphatase/phosphodiesterase 6)
- ETNK1 (ethanolamine kinase 1)
- FJX1 (four-jointed box kinase 1)
- HDIP1 (HDAC and MIER1 interacting protein 1)
- IPO7 (importin 7)
- JMJD1C (jumonji domain containing 1C)
- MBOAT2 (membrane bound glycerophospholipid O-acyltransferase 2)
- NUP37 (nucleoporin 37)
- PIGA (phosphatidylinositol glycan anchor biosynthesis class A)
- PLA2G4D (phospholipase A2 group IVD)
- PSD3 (pleckstrin and Sec7 domain containing 3)
- TNPO1 (transportin 1)
- TRIM4 (tripartite motif containing 4)
- USP46 (ubiquitin specific peptidase 46)
- VCF1 (VCP nuclear cofactor family member 1)

Weak evidence from PAR-CLIP, PMID 22100165 (19):
- ZNF555 (zinc finger protein 555)
- ZNF704 (zinc finger protein 704)
- FIBIN (fin bud initiation factor homolog)
- GOLGA8A (golgin A8 family member A)
- KCNAB1 (potassium voltage-gated channel subfamily A regulatory beta subunit 1)
- TRPS1 (transcriptional repressor GATA binding 1)
- ZNF75A (zinc finger protein 75A)
- XPR1 (xenotropic and polytropic retrovirus receptor 1)
- ZNF654 (zinc finger protein 654)
- EHD3 (EH domain containing 3)
- GOLGA8B (golgin A8 family member B)
- LHFPL3 (LHFPL tetraspan subfamily member 3)
- TP53INP1 (tumor protein p53 inducible nuclear protein 1)
- AVPR1A (arginine vasopressin receptor 1A)
- CHD8 (chromodomain helicase DNA binding protein 8)
- SGIP1 (SH3GL interacting endocytic adaptor 1)
- LOH12CR2 (loss of heterozygosity on chromosome 12, region 2)
- ZNF37A (zinc finger protein 37A)
- PLCG1 (phospholipase C gamma 1)

Weak evidence from PAR-CLIP, PMID 22291592 (1):
- CREB1 (cAMP responsive element binding protein 1)

Weak evidence from PAR-CLIP, PMID 23446348 (13):
CD164, CDCA7, FTH1, FZD9, GSK3B, H3-3B, NIPA1, POU2F2, SLC8A1, TPPP, YWHAB, ZNF333, ZXDA

Weak evidence from PAR-CLIP, PMID 23592263 (9):
ALG9, CDK6, DICER1, GLUD1, KANSL1, NUFIP2, RREB1, SUMO1, TMEM245

Weak evidence from PAR-CLIP, PMID 23708386 (1):
- EDN3 (endothelin 3)

Weak evidence from PAR-CLIP, PMID 24398324 (3):
NHLRC3 CREBZF YWHAZ

Weak evidence from PAR-CLIP, PMID 26701625 (1):
HOXC11

Weak evidence from PAR-CLIP, PMID 27292025 (3):
- CCSER2 (coiled-coil serine rich protein 2)
- MAP7 (microtubule associated protein 7)
- GTF3C4 (general transcription factor IIIC subunit 4)

microRNA: hsa-miR-513a-3p
